Reaction: sulfolipid-2 + 2 2-O-sulfo-2'-O-hexadecanoyl-alpha,alpha-trehalose = 3 SL1278
Mass and charge balanced.
Compounds:
- sulfolipid-2 (MNXM169173; metacycM:CPD-18600), C139H267O21S, charge -1, SMILES CCCCCCCCCCCCCCCC(=O)O[C@H]1[C@@H](O[C@H]2O[C@H](COC(=O)[C@@H](C)C[C@@H](C)C[C@@H](C)C[C@@H](C)C[C@@H](C)C[C@@H](C)C[C@@H](C)[C@H](O)CCCCCCCCCCCCCCC)[C@@H](O)[C@H](O)[C@H]2OS(=O)(=O)[O-])O[C@H](COC(=O)[C@@H](C)C[C@@H](C)C[C@@H](C)C[C@@H](C)C[C@@H](C)C[C@@H](C)C[C@@H](C)[C@H](O)CCCCCCCCCCCCCCC)[C@@H](O)[C@@H]1OC(=O)[C@@H](C)C[C@@H](C)C[C@@H](C)C[C@@H](C)C[C@@H](C)C[C@@H](C)C[C@@H](C)[C@H](O)CCCCCCCCCCCCCCC
- 2-O-sulfo-2'-O-hexadecanoyl-alpha,alpha-trehalose (MNXM82193; chebi:60092), C28H51O15S, charge -1, SMILES CCCCCCCCCCCCCCCC(=O)O[C@H]1[C@@H](O[C@H]2O[C@H](CO)[C@@H](O)[C@H](O)[C@H]2OS(=O)(=O)[O-])O[C@H](CO)[C@@H](O)[C@@H]1O
- SL1278 (MNXM734911; metacycM:CPD-18706), C65H123O17S, charge -1, SMILES CCCCCCCCCCCCCCCC(=O)O[C@H]1[C@@H](O[C@H]2O[C@H](CO)[C@@H](O)[C@H](O)[C@H]2OS(=O)(=O)[O-])O[C@H](CO)[C@@H](O)[C@@H]1OC(=O)[C@@H](C)C[C@@H](C)C[C@@H](C)C[C@@H](C)C[C@@H](C)C[C@@H](C)C[C@@H](C)[C@H](O)CCCCCCCCCCCCCCC

The same reaction in each source database:
- MetaCyc: 3 SL1278 => sulfolipid-2 + 2 2'-palmitoyl-2-O-sulfo-alpha,alpha-trehalose
- ModelSEED: 3 2',3'-diacyl-alpha,alpha-trehalose-2-sulfate = 2 2'-palmitoyl-2-O-sulfo-alpha,alpha-trehalose + 3,6,6'-tri-hydroxyphthioceranyl-2-palmitoyl(stearoyl)-2'-sulfo-alpha-alpha-trehalose

Names: 3'-(hydroxy)phthioceranyl-2'-palmitoyl(stearoyl)-2-O-sulfo-trehalose (hydroxy)phthioceranyltransferase
EC numbers: 2.3.1.284 (3'-(hydroxy)phthioceranyl-2'-palmitoyl(stearoyl)-2-O-sulfo-trehalose (hydroxy)phthioceranyltransferase); 2.3.1.dc
Source identifiers: MetaCyc RXN-17317, ModelSEED rxn41226
MetaNetX MNXR120832
